Type: protein
Organism: Homo sapiens

Curated causal relations that act on it:
1,2-diacyl-sn-glycerol (small molecule) up-regulates the activity of [this protein] by binding.
  Evidence (PMID 14967450; Homo sapiens; PKCs (PRKCA, PRKCB and PRKCG) are activated by calcium and diacylglycerol (DAG) in the presence of phosphatidylserine.): The molecular requirements for diacylglycerol (dag) and calcium (ca2+) to promote pkc membrane translocation, the hallmark of pkc activation, have been clarified.

MAPKAP1 (Target of rapamycin complex 2 subunit MAPKAP1) up-regulates the activity of [this protein] by binding.
  Evidence (PMID 21806543; Homo sapiens): In the present study, we have identified the mTORC2 subunit Sin1 as a direct binding partner of the PKC (protein kinase C) ε kinase domain and map the interaction to the central highly conserved region of Sin1. Exploiting the conformational dependence for PKC phosphorylation, we demonstrate that mTORC2 is essential for acute priming of PKC.

GSK3B (Glycogen synthase kinase-3 beta) up-regulates [this protein] by phosphorylation at Ser346 (SEEDRSKsAPTSPCD).
  Evidence (PMID 18604201; Homo sapiens): Specifically, we have identified three phosphorylation sites within pkcepsilon that control its association with 14-3-3.kinase (ser 350), gsk3 (ser 346) and pkc itself (ser 368)

PDPK1 (3-phosphoinositide-dependent protein kinase 1) up-regulates [this protein] by phosphorylation at Thr566 (LNGVTTTtFCGTPDY).
  Evidence (PMID 11964154; Homo sapiens): In the present study, we analysed the contribution of the phosphoinositide-dependent kinase 1 (pdk-1) and pkcepsilon kinase activity in controlling the phosphorylation of thr(566) and ser(729). pdk-1 phosphorylation of the activation loop triggers autophosphorylation of the hydrophobic motif

mTORC2 (complex: MTOR, EEF1A1, PRR5, RICTOR, DEPTOR, MLST8) up-regulates the activity of [this protein] by phosphorylation at Thr710 (TREEPVLtLVDEAIV).
  Evidence (PMID 21806543; Homo sapiens): In the present study, we have identified the mTORC2 subunit Sin1 as a direct binding partner of the PKC (protein kinase C) ε kinase domain and map the interaction to the central highly conserved region of Sin1. Exploiting the conformational dependence for PKC phosphorylation, we demonstrate that mTORC2 is essential for acute priming of PKC.

3-(1-methyl-3-indolyl)-4-[1-[1-(2-pyridinylmethyl)-4-piperidinyl]-3-indolyl]pyrrole-2,5-dione (chemical) down-regulates [this protein] by chemical inhibition.
  Evidence (Other; Homo sapiens; Selleck)

bisindolylmaleimide i (chemical) down-regulates [this protein] by chemical inhibition.
  Evidence (Other; Homo sapiens; CellSignaling)

[this protein] ([this protein]) down-regulates [this protein] by phosphorylation at Ser729 (QEEFKGFsYFGEDLM).
  Evidence (PMID 11964154; Homo sapiens): Protein kinase-inactive mutants of pkcepsilon were not phosphorylated at ser(729) in cells, and phosphorylation of this site leads to dephosphorylation of the activation-loop thr(566)

TRIM41 (E3 ubiquitin-protein ligase TRIM41) destabilizes [this protein] by polyubiquitination.
  Evidence (PMID 17893151; Homo sapiens, HeLa cell): RINCK induces the ubiquitination of PKC both in vitro and in cells. Overexpression of RINCK reduces the levels of PKC in cells, whereas genetic knockdown of endogenous RINCK increases the levels of PKC. The RINCK-mediated ubiquitination is likely to be polyubiquitination, because the ubiquitinated PKCβII was detected as a high molecular weight smear.

Regulated entity: PRKCE
Identifier: Q02156
Protein name: Protein kinase C epsilon type